ILE-tRNAs (cpd27269) in ModelSEED biochemistry

formula C28H35N11O21P3R, charge -2; SMILES *OP(=O)(O)OC[C@H]1O[C@@H](n2ccc(N)nc2=O)[C@H](O)[C@@H]1OP(=O)([O-])OC[C@H]1O[C@@H](n2ccc(N)nc2=O)[C@H](O)[C@@H]1OP(=O)([O-])OC[C@H]1O[C@@H](n2cnc3c(N)ncnc32)[C@H](O)[C@@H]1O

Synonyms: TRNA(ILE); a tRNAIle

MetaCyc ILE-tRNAs

Consumed in:
- ATP + L-Isoleucine + ILE-tRNAs <=> PPi + AMP + H+ + Charged-ILE-tRNAs (rxn19948, EC 6.1.1.5)
- ATP + L-Isoleucine + ILE-tRNAs <=> PPi + AMP (rxn48235, EC 6.1.1.5)